Pathway: (R)-pantothenate biosynthesis
Organism: Burkholderia mallei (strain NCTC 10247)

Class: Cofactor biosynthesis

Sub-pathway: (R)-pantoate from 3-methyl-2-oxobutanoate
Step 1 of 2: 3-methyl-2-oxobutanoate hydroxymethyltransferase, gene panB (BMA10247_2202), UniProt A3MN95, EC 2.1.2.11
  (6R)-5,10-methylene-5,6,7,8-tetrahydrofolate + 3-methyl-2-oxobutanoate + H2O = 2-dehydropantoate + (6S)-5,6,7,8-tetrahydrofolate [RHEA:11824]
  Cofactors: Mg(2+)
  Location: Cytoplasm
  Evidence for the pathway: by sequence model

Sub-pathway: beta-alanine from L-aspartate
Step 1 of 1: Aspartate 1-decarboxylase, gene panD (BMA10247_1625), UniProt A3MLN3, EC 4.1.1.11
  L-aspartate + H(+) = beta-alanine + CO2 [RHEA:19497]
  Cofactors: pyruvate
  Location: Cytoplasm
  Evidence for the pathway: by sequence model

Sub-pathway: (R)-pantothenate from (R)-pantoate and beta-alanine
Step 1 of 1: Pantothenate synthetase, gene panC (BMA10247_1624), UniProt A3MLN2, EC 6.3.2.1
  (R)-pantoate + beta-alanine + ATP = (R)-pantothenate + AMP + diphosphate + H(+) [RHEA:10912]
  Location: Cytoplasm
  Function: Catalyzes the condensation of pantoate with beta-alanine in an ATP-dependent reaction via a pantoyl-adenylate intermediate.
  Evidence for the pathway: by sequence model
